creatine-phosphate biosynthesis (MetaCyc pathway)

1 reaction in ModelSEED biochemistry, ordered through shared intermediates.

1. ATP + Creatine <=> ADP + H+ + Phosphocreatine
  ATP:creatine N-phosphotransferase, rxn01371; EC 2.7.3.2; dG'0 2.1 +/- 1.0 kcal/mol (openTECR)

Classes: Amine and Polyamine Biosynthesis; Metabolic Regulator Biosynthesis